SF3B3
Type: protein
Organism: Homo sapiens
Identifier: Q15393
Protein name: Splicing factor 3B subunit 3

Targets:
1. SF3B3 is a component of SF3b (complex). PMID 32140746
2. SF3B3 is a component of U2 snRNP complex (complex). PMID 30765414